Distribution of the genes significantly modulated in the Alzheimer’s disease pathway
α-Tocopherol Modulates Non-Amyloidogenic Pathway and Autophagy in an In Vitro Model of Alzheimer’s Disease: A Transcriptional Study. Agnese Gugliandolo, et al. Brain Sci. 2019 Aug;9(8):196. PMC6721308, Figure 2

Distribution of the genes significantly modulated in the Alzheimer’s disease pathway. The red background represents proteins encoded by upregulated genes in SH-SY5Y-Aβ-αT. The blue background represents proteins encoded by downregulated genes in SH-SY5Y-Aβ-αT. The green background represents proteins encoded by both upregulated and downregulated genes in SH-SY5Y-Aβ-αT. The white background indicates that there was no statistical difference in the level of gene expression. APP, amyloid precursor protein; ADAM17, ADAM metallopeptidase domain 17; RTN4, Reticulon 4; PSEN2, presenilin 2; APH1B, aph-1 homolog B, gamma-secretase subunit; APAF1, apoptotic peptidase activating factor 1. BACE, beta-secretase 1; CytC, cytochrome C; Cx I, complex I; Cx II, complex II; Cx III, complex III; Cx IV, complex IV; Cx V, complex V.

Text mining of the figure suggests these Homo sapiens genes: APAF1, PSEN2, BACE1, RTN4, APP, ADAM17
